RHEA:15889: glutaminase (part 5 of 7)

Enzyme classification: EC 3.5.1.2, glutaminase; EC 3.5.1.38, glutamin-(asparagin-)ase
Equation: L-glutamine + H2O = L-glutamate + NH4(+)
Left side:
- L-glutamine [L-glutamine zwitterion]: CHEBI:58359; formula C5H10N2O3, charge 0; SMILES NC(=O)CC[C@H]([NH3+])C(=O)[O-]
- H2O [water]: CHEBI:15377; formula H2O, charge 0; SMILES O
Right side:
- L-glutamate [L-glutamate(1−)]: CHEBI:29985; formula C5H8NO4, charge -1; SMILES [NH3+][C@@H](CCC(=O)[O-])C(=O)[O-]
- NH4(+) [ammonium]: CHEBI:28938; formula H4N, charge 1; SMILES [NH4+]
Reaction SMILES (left to right): NC(=O)CC[C@H]([NH3+])C(=O)[O-].[H]O[H]>>[NH3+][C@@H](CCC(=O)[O-])C(=O)[O-].[H][N+]([H])([H])[H]
Status: approved, chemically balanced.
Gene Ontology function: GO:0004359 glutaminase activity
Cross-references: EcoCyc GLUTAMIN-RXN; MetaCyc GLUTAMIN-RXN; M-CSA M0301; Reactome R-HSA-70609.5; KEGG R00256
Comment: RHEA:15889 part of RHEA:11672 RHEA:15889 part of RHEA:11680 RHEA:15889 part of RHEA:12128 RHEA:15889 part of RHEA:12228 RHEA:15889 part of RHEA:13753 RHEA:15889 part of RHEA:14513 RHEA:15889 part of RHEA:15501 RHEA:15889 part of RHEA:17521 RHEA:15889 part of RHEA:18633 RHEA:15889 part of RHEA:21732 RHEA:15889 part of RHEA:24793 RHEA:15889 part of RHEA:26426 RHEA:15889 part of RHEA:31507 RHEA:15889 part of RHEA:57928 RHEA:15889 part of RHEA:69568

- Mycobacterium marinum (strain ATCC BAA-535 / M): glsA, Glutaminase (B2HGL4; by sequence model); gatA, Aspartyl/glutamyl-tRNA(Asn/Gln) amidotransferase subunit A (B2HIF7; by sequence model); pdxT, Pyridoxal 5'-phosphate synthase subunit PdxT (B2HN48; by sequence model); pyrG, CTP synthase (B2HR69; by sequence model)
- Mycobacterium sp. (strain JLS): pdxT, Pyridoxal 5'-phosphate synthase subunit PdxT (A3PYU8; by sequence model); pyrG, CTP synthase (A3Q0R1; by sequence model)
- Mycobacterium sp. (strain KMS): pdxT, Pyridoxal 5'-phosphate synthase subunit PdxT (A1UF87; by sequence model); pyrG, CTP synthase (A1UH74; by sequence model)
- Mycobacterium sp. (strain MCS): pyrG, CTP synthase (Q1B7T3; by sequence model); pdxT, Pyridoxal 5'-phosphate synthase subunit PdxT (Q1B9S6; by sequence model)
- Mycobacterium tuberculosis (strain ATCC 25177 / H37Ra): pyrG, CTP synthase (A5U357; by sequence model); pdxT, Pyridoxal 5'-phosphate synthase subunit PdxT (A5U5V5; by sequence model); gatA, Aspartyl/glutamyl-tRNA(Asn/Gln) amidotransferase subunit A (A5U723; by sequence model)
- Mycobacterium tuberculosis (strain ATCC 25618 / H37Rv): pyrG, CTP synthase (P9WHK7; by sequence model); purQ, Phosphoribosylformylglycinamidine synthase subunit PurQ (P9WHL5; by sequence model); pdxT, Pyridoxal 5'-phosphate synthase subunit PdxT (P9WII7; by sequence model); hisH, Imidazole glycerol phosphate synthase subunit HisH (P9WMM1); carA, Carbamoyl phosphate synthase small chain (P9WPK5; by sequence model); gatA, Aspartyl/glutamyl-tRNA(Asn/Gln) amidotransferase subunit A (P9WQA1; by sequence model)
- Mycobacterium tuberculosis (strain CDC 1551 / Oshkosh): pyrG, CTP synthase (P9WHK6; by sequence model); purQ, Phosphoribosylformylglycinamidine synthase subunit PurQ (P9WHL4; by sequence model); pdxT, Pyridoxal 5'-phosphate synthase subunit PdxT (P9WII6; by sequence model); hisH, Imidazole glycerol phosphate synthase subunit HisH (P9WMM0); carA, Carbamoyl phosphate synthase small chain (P9WPK4; by sequence model); gatA, Aspartyl/glutamyl-tRNA(Asn/Gln) amidotransferase subunit A (P9WQA0; by sequence model)
- Mycobacterium ulcerans (strain Agy99): pyrG, CTP synthase (A0PPA8; by sequence model); gatA, Aspartyl/glutamyl-tRNA(Asn/Gln) amidotransferase subunit A (A0PPX4; by sequence model); pdxT, Pyridoxal 5'-phosphate synthase subunit PdxT (A0PSY6; by sequence model); glsA, Glutaminase (A0PTH3; by sequence model)
- Mycobacteroides abscessus (strain ATCC 19977 / DSM 44196 / CCUG 20993 / CIP 104536 / JCM 13569 / NCTC 13031 / TMC 1543 / L948) (Mycobacterium abscessus): pdxT, Pyridoxal 5'-phosphate synthase subunit PdxT (B1MCJ8; by sequence model); gatA, Aspartyl/glutamyl-tRNA(Asn/Gln) amidotransferase subunit A (B1MDU8; by sequence model)
- Mycolicibacterium gilvum (strain PYR-GCK) (Mycobacterium gilvum (strain PYR-GCK)): pyrG, CTP synthase (A4T9Y6; by sequence model); gatA, Aspartyl/glutamyl-tRNA(Asn/Gln) amidotransferase subunit A (A4TE06; by sequence model)
- Mycolicibacterium paratuberculosis (strain ATCC BAA-968 / K-10) (Mycobacterium paratuberculosis): hisH, Imidazole glycerol phosphate synthase subunit HisH (P60600; by sequence model); gatA, Aspartyl/glutamyl-tRNA(Asn/Gln) amidotransferase subunit A (Q73VG9; by sequence model); pdxT, Pyridoxal 5'-phosphate synthase subunit PdxT (Q73WF2; by similarity); pyrG, CTP synthase (Q740E5; by sequence model); carA, Carbamoyl phosphate synthase small chain (Q741H2; by sequence model); purQ, Phosphoribosylformylglycinamidine synthase subunit PurQ (Q743F9; by sequence model)
- Mycolicibacterium smegmatis (strain ATCC 700084 / mc(2)155) (Mycobacterium smegmatis): pdxT, Pyridoxal 5'-phosphate synthase subunit PdxT (A0QWH0; by sequence model); pyrG, CTP synthase (A0QYQ7; by sequence model)
- Mycolicibacterium vanbaalenii (strain DSM 7251 / JCM 13017 / BCRC 16820 / KCTC 9966 / NRRL B-24157 / PYR-1) (Mycobacterium vanbaalenii): gatA, Aspartyl/glutamyl-tRNA(Asn/Gln) amidotransferase subunit A (A1T6Y0; by sequence model); pdxT, Pyridoxal 5'-phosphate synthase subunit PdxT (A1T876; by sequence model); pyrG, CTP synthase (A1TA81; by sequence model)
- Mycoplasma capricolum subsp. capricolum (strain California kid / ATCC 27343 / NCTC 10154): pyrG, CTP synthase (Q48965; by sequence model)
- Mycoplasma capricolum subsp. capripneumoniae: pyrG, CTP synthase (Q93DW6; by similarity)
- Mycoplasma mycoides subsp. mycoides SC (strain CCUG 32753 / NCTC 10114 / PG1): pyrG, CTP synthase (Q6MUA3; by sequence model)
- Mycoplasmoides genitalium (strain ATCC 33530 / DSM 19775 / NCTC 10195 / G37) (Mycoplasma genitalium): gatA, Aspartyl/glutamyl-tRNA(Asn/Gln) amidotransferase subunit A (P47345; by sequence model)
- Mycoplasmoides pneumoniae (strain ATCC 29342 / M129 / Subtype 1) (Mycoplasma pneumoniae): gatA, Aspartyl/glutamyl-tRNA(Asn/Gln) amidotransferase subunit A (P75534; by sequence model)
- Mycoplasmopsis pulmonis (strain UAB CTIP) (Mycoplasma pulmonis): pyrG, CTP synthase (Q98PQ3; by sequence model)
- Mycosarcoma maydis (Corn smut fungus) (Ustilago maydis): UMAG_04505, Glutamyl-tRNA(Gln) amidotransferase subunit A, mitochondrial (Q4P5V8; by sequence model)
- Myxococcus xanthus (strain DK1622): gatA, Aspartyl/glutamyl-tRNA(Asn/Gln) amidotransferase subunit A (Q1DCA3; by sequence model); pyrG, CTP synthase (Q1DDB7; by sequence model)
- Natranaerobius thermophilus (strain ATCC BAA-1301 / DSM 18059 / JW/NM-WN-LF): pyrG, CTP synthase (B2A3K5; by sequence model); glsA, Glutaminase (B2A4X5; by sequence model); gatA, Aspartyl/glutamyl-tRNA(Asn/Gln) amidotransferase subunit A (B2A5W7; by sequence model)
- Natronomonas pharaonis (strain ATCC 35678 / DSM 2160 / CIP 103997 / JCM 8858 / NBRC 14720 / NCIMB 2260 / Gabara) (Halobacterium pharaonis): purQ, Phosphoribosylformylglycinamidine synthase subunit PurQ (Q3IMR2; by sequence model); pyrG, CTP synthase (Q3IS15; by sequence model); gatA, Aspartyl/glutamyl-tRNA(Asn/Gln) amidotransferase subunit A (Q3ISR6; by sequence model); pdxT, Pyridoxal 5'-phosphate synthase subunit PdxT (Q3IU60; by sequence model); hisH, Imidazole glycerol phosphate synthase subunit HisH (Q3IUP8; by sequence model)
- Nautilia profundicola (strain ATCC BAA-1463 / DSM 18972 / AmH): pyrG, CTP synthase (B9L7R9; by sequence model)
- Neisseria gonorrhoeae: carA, Carbamoyl phosphate synthase small chain (Q50983; by sequence model)
- Neisseria gonorrhoeae (strain ATCC 700825 / FA 1090): pyrG, CTP synthase (Q5F7G6; by sequence model); gatA, Aspartyl/glutamyl-tRNA(Asn/Gln) amidotransferase subunit A (Q5F8U8; by sequence model); hisH, Imidazole glycerol phosphate synthase subunit HisH (Q5FA21; by sequence model)
- Neisseria gonorrhoeae (strain NCCP11945): pyrG, CTP synthase (B4RJ40; by sequence model); gatA, Aspartyl/glutamyl-tRNA(Asn/Gln) amidotransferase subunit A (B4RM85; by sequence model)
- Neisseria meningitidis serogroup A / serotype 4A (strain DSM 15465 / Z2491): pyrG, CTP synthase (Q9JTK1; by sequence model); gatA, Aspartyl/glutamyl-tRNA(Asn/Gln) amidotransferase subunit A (Q9JTZ5; by sequence model); hisH, Imidazole glycerol phosphate synthase subunit HisH (Q9JVH3); carA, Carbamoyl phosphate synthase small chain (Q9JVZ6; by sequence model)
- Neisseria meningitidis serogroup B (strain ATCC BAA-335 / MC58): carA, Carbamoyl phosphate synthase small chain (Q9JXX4; by sequence model); pyrG, CTP synthase (Q9JYJ8; by sequence model); gatA, Aspartyl/glutamyl-tRNA(Asn/Gln) amidotransferase subunit A (Q9JYZ9; by sequence model); hisH, Imidazole glycerol phosphate synthase subunit HisH (Q9K0H2)
- Neisseria meningitidis serogroup C (strain 053442): gatA, Aspartyl/glutamyl-tRNA(Asn/Gln) amidotransferase subunit A (A9M003; by sequence model); pyrG, CTP synthase (A9M0Y3; by sequence model)
- Neisseria meningitidis serogroup C / serotype 2a (strain ATCC 700532 / DSM 15464 / FAM18): gatA, Aspartyl/glutamyl-tRNA(Asn/Gln) amidotransferase subunit A (A1KUH8; by sequence model); pyrG, CTP synthase (A1KUX8; by sequence model)
- Niallia circulans (Bacillus circulans): pdxT, Pyridoxal 5'-phosphate synthase subunit PdxT (Q8L1A7; by sequence model)
- Nitratidesulfovibrio vulgaris (strain ATCC 29579 / DSM 644 / CCUG 34227 / NCIMB 8303 / VKM B-1760 / Hildenborough) (Desulfovibrio vulgaris): hisH, Imidazole glycerol phosphate synthase subunit HisH (P61779; by sequence model); carA, Carbamoyl phosphate synthase small chain (Q726J4; by sequence model); pyrG, CTP synthase (Q72BL2; by sequence model); gatA, Aspartyl/glutamyl-tRNA(Asn/Gln) amidotransferase subunit A (Q72DX1; by sequence model)
- Nitratidesulfovibrio vulgaris (strain DP4) (Desulfovibrio vulgaris): carA, Carbamoyl phosphate synthase small chain (A1VA26; by sequence model); pyrG, CTP synthase (A1VDL2; by sequence model); gatA, Aspartyl/glutamyl-tRNA(Asn/Gln) amidotransferase subunit A (A1VFG9; by sequence model); hisH, Imidazole glycerol phosphate synthase subunit HisH (A1VGZ0; by sequence model)
- Nitratidesulfovibrio vulgaris (strain DSM 19637 / Miyazaki F) (Desulfovibrio vulgaris): pyrG, CTP synthase (B8DJR8; by sequence model); hisH, Imidazole glycerol phosphate synthase subunit HisH (B8DQX7; by sequence model); carA, Carbamoyl phosphate synthase small chain (Q8KZA0; by sequence model)
- Nitratiruptor sp. (strain SB155-2): gatA, Aspartyl/glutamyl-tRNA(Asn/Gln) amidotransferase subunit A (A6Q4I0; by sequence model)
- Nitrobacter hamburgensis (strain DSM 10229 / NCIMB 13809 / X14): gatA, Aspartyl/glutamyl-tRNA(Asn/Gln) amidotransferase subunit A (Q1QL30; by sequence model); pyrG, CTP synthase (Q1QMJ4; by sequence model); purQ, Phosphoribosylformylglycinamidine synthase subunit PurQ (Q1QMU3; by sequence model)
- Nitrobacter winogradskyi (strain ATCC 25391 / DSM 10237 / CIP 104748 / NCIMB 11846 / Nb-255): hisH2, Imidazole glycerol phosphate synthase subunit HisH 2 (Q3SPZ6; by sequence model); gatA, Aspartyl/glutamyl-tRNA(Asn/Gln) amidotransferase subunit A (Q3SR31; by sequence model); pyrG, CTP synthase (Q3SRJ8; by sequence model); purQ, Phosphoribosylformylglycinamidine synthase subunit PurQ (Q3ST24; by sequence model); hisH1, Imidazole glycerol phosphate synthase subunit HisH 1 (Q3SWE9; by sequence model)
- Nitrosococcus oceani (strain ATCC 19707 / BCRC 17464 / JCM 30415 / NCIMB 11848 / C-107): hisH, Imidazole glycerol phosphate synthase subunit HisH (Q3J6Q3; by sequence model); gatA, Aspartyl/glutamyl-tRNA(Asn/Gln) amidotransferase subunit A (Q3J7V7; by sequence model); pyrG, CTP synthase (Q3JCT3; by sequence model)
- Nitrosomonas europaea (strain ATCC 19718 / CIP 103999 / KCTC 2705 / NBRC 14298): pyrG, CTP synthase (O85347; by sequence model); hisH, Imidazole glycerol phosphate synthase subunit HisH (Q820D2; by sequence model); gatA, Aspartyl/glutamyl-tRNA(Asn/Gln) amidotransferase subunit A (Q820J1; by sequence model)
- Nitrosomonas eutropha (strain DSM 101675 / C91 / Nm57): pyrG, CTP synthase (Q0AD92; by sequence model); gatA, Aspartyl/glutamyl-tRNA(Asn/Gln) amidotransferase subunit A (Q0AFP4; by sequence model)
- Nitrosopumilus maritimus (strain SCM1): pdxT, Pyridoxal 5'-phosphate synthase subunit PdxT (A9A4S0; by sequence model)
- Nitrosospira multiformis (strain ATCC 25196 / NCIMB 11849 / C 71): pyrG, CTP synthase (Q2Y9P1; by sequence model); hisH, Imidazole glycerol phosphate synthase subunit HisH (Q2YAU8; by sequence model); gatA, Aspartyl/glutamyl-tRNA(Asn/Gln) amidotransferase subunit A (Q2YC91; by sequence model)
- Nocardia farcinica (strain IFM 10152): gatA, Aspartyl/glutamyl-tRNA(Asn/Gln) amidotransferase subunit A (Q5YRT4; by sequence model); pdxT, Pyridoxal 5'-phosphate synthase subunit PdxT (Q5YTE0; by sequence model); pyrG, CTP synthase (Q5YY90; by sequence model); hisH, Imidazole glycerol phosphate synthase subunit HisH (Q5YYP7; by sequence model); purQ, Phosphoribosylformylglycinamidine synthase subunit PurQ (Q5Z2C8; by sequence model)
- Nocardioides sp. (strain ATCC BAA-499 / JS614): pdxT, Pyridoxal 5'-phosphate synthase subunit PdxT (A1SJA2; by sequence model); pyrG, CTP synthase (A1SJK4; by sequence model)
- Nostoc punctiforme (strain ATCC 29133 / PCC 73102): pyrG, CTP synthase (B2IUT0; by sequence model); gatA, Aspartyl/glutamyl-tRNA(Asn/Gln) amidotransferase subunit A (B2IYD7; by sequence model); hisH, Imidazole glycerol phosphate synthase subunit HisH (B2J1A3; by sequence model)
- Nostoc sp. (strain PCC 7120 / SAG 25.82 / UTEX 2576): pyrG, CTP synthase (Q8YMD4; by sequence model); glsA, Glutaminase (Q8YSZ5; by sequence model); purQ, Phosphoribosylformylglycinamidine synthase subunit PurQ (Q8YU79; by sequence model); hisH, Imidazole glycerol phosphate synthase subunit HisH (Q8YX49; by sequence model); carA, Carbamoyl phosphate synthase small chain (Q8YXQ7; by sequence model); gatA, Aspartyl/glutamyl-tRNA(Asn/Gln) amidotransferase subunit A (Q8YY02; by sequence model)
- Novosphingobium aromaticivorans (strain ATCC 700278 / DSM 12444 / CCUG 56034 / CIP 105152 / NBRC 16084 / F199): gatA, Aspartyl/glutamyl-tRNA(Asn/Gln) amidotransferase subunit A (Q2G4F5; by sequence model); pyrG, CTP synthase (Q2G6R7; by sequence model); purQ, Phosphoribosylformylglycinamidine synthase subunit PurQ (Q2G9J6; by sequence model)
- Oceanobacillus iheyensis (strain DSM 14371 / CIP 107618 / JCM 11309 / KCTC 3954 / HTE831): glsA, Glutaminase (Q8CV87; by sequence model); carA, Carbamoyl phosphate synthase small chain (Q8CXH8; by sequence model); pyrG, CTP synthase (Q8EM53; by sequence model); pdxT, Pyridoxal 5'-phosphate synthase subunit PdxT (Q8EN04; by sequence model); gatA, Aspartyl/glutamyl-tRNA(Asn/Gln) amidotransferase subunit A (Q8ES78; by sequence model); purQ, Phosphoribosylformylglycinamidine synthase subunit PurQ (Q8ES97; by sequence model); hisH, Imidazole glycerol phosphate synthase subunit HisH (Q8ESS0; by sequence model)
- Oenococcus oeni (strain ATCC BAA-331 / PSU-1): gatA, Aspartyl/glutamyl-tRNA(Asn/Gln) amidotransferase subunit A (Q04DD1; by sequence model); pdxT, Pyridoxal 5'-phosphate synthase subunit PdxT (Q04F27; by sequence model)
- Oleidesulfovibrio alaskensis (strain ATCC BAA-1058 / DSM 17464 / G20) (Desulfovibrio alaskensis): pyrG, CTP synthase (Q310T4; by sequence model); gatA, Aspartyl/glutamyl-tRNA(Asn/Gln) amidotransferase subunit A (Q313S5; by sequence model); hisH, Imidazole glycerol phosphate synthase subunit HisH (Q316L3; by sequence model)
- Onion yellows phytoplasma (strain OY-M): pyrG, CTP synthase (Q6YPW4; by sequence model)
- Orientia tsutsugamushi (strain Boryong) (Rickettsia tsutsugamushi): gatA, Aspartyl/glutamyl-tRNA(Asn/Gln) amidotransferase subunit A (A5CEC8; by sequence model)
- Orientia tsutsugamushi (strain Ikeda) (Rickettsia tsutsugamushi): gatA, Aspartyl/glutamyl-tRNA(Asn/Gln) amidotransferase subunit A (B3CQQ9; by sequence model)
- Ornithorhynchus anatinus (Duckbill platypus): QRSL1, Glutamyl-tRNA(Gln) amidotransferase subunit A, mitochondrial (F7A3P2; by sequence model)
- Oryza sativa subsp. indica (Rice): GATA, Glutamyl-tRNA(Gln) amidotransferase subunit A, chloroplastic/mitochondrial (Q25A68; by sequence model)
- Oryza sativa subsp. japonica (Rice): CARA, Carbamoyl phosphate synthase small chain, chloroplastic (Q6YV23; by similarity); GATA, Glutamyl-tRNA(Gln) amidotransferase subunit A, chloroplastic/mitochondrial (Q7X8Z8; by sequence model)
- Paenarthrobacter aurescens (strain TC1): gatA, Aspartyl/glutamyl-tRNA(Asn/Gln) amidotransferase subunit A (A1R4R1; by sequence model); pdxT, Pyridoxal 5'-phosphate synthase subunit PdxT (A1R728; by sequence model)
- Parabacteroides distasonis (strain ATCC 8503 / DSM 20701 / CIP 104284 / JCM 5825 / NCTC 11152): glsA, Glutaminase (A6LA76; by sequence model)
- Paraburkholderia phymatum (strain DSM 17167 / CIP 108236 / LMG 21445 / STM815) (Burkholderia phymatum): pyrG, CTP synthase (B2JIX2; by sequence model); gatA, Aspartyl/glutamyl-tRNA(Asn/Gln) amidotransferase subunit A (B2JJW2; by sequence model)
- Paraburkholderia phytofirmans (strain DSM 17436 / LMG 22146 / PsJN) (Burkholderia phytofirmans): pyrG, CTP synthase (B2SXV1; by sequence model); gatA, Aspartyl/glutamyl-tRNA(Asn/Gln) amidotransferase subunit A (B2T1M4; by sequence model); glsA, Glutaminase (B2TG13; by sequence model)
- Paraburkholderia xenovorans (strain LB400): pyrG, CTP synthase (Q13X05; by sequence model); gatA, Aspartyl/glutamyl-tRNA(Asn/Gln) amidotransferase subunit A (Q146Y5; by sequence model)
- Paracidovorax citrulli (strain AAC00-1) (Acidovorax citrulli): pyrG, CTP synthase (A1TLT0; by sequence model)
- Paracoccus denitrificans (strain Pd 1222): pyrG, CTP synthase (A1B8D4; by sequence model)
- Parafrankia sp. (strain EAN1pec): pdxT, Pyridoxal 5'-phosphate synthase subunit PdxT (A8KZF0; by sequence model)
- Paramagnetospirillum magneticum (strain ATCC 700264 / AMB-1) (Magnetospirillum magneticum): pyrG, CTP synthase (Q2W6A0; by sequence model); gatA, Aspartyl/glutamyl-tRNA(Asn/Gln) amidotransferase subunit A (Q2W6Y6; by sequence model)
- Parastagonospora nodorum (strain SN15 / ATCC MYA-4574 / FGSC 10173) (Glume blotch fungus) (Phaeosphaeria nodorum): CPA1, Carbamoyl phosphate synthase arginine-specific small chain (Q0U5H7; by similarity)
- Parasynechococcus marenigrum (strain WH8102): pyrG, CTP synthase (Q7U3K4; by sequence model); gatA, Aspartyl/glutamyl-tRNA(Asn/Gln) amidotransferase subunit A (Q7U7F4; by sequence model); carA, Carbamoyl phosphate synthase small chain (Q7U7F9; by sequence model); purQ, Phosphoribosylformylglycinamidine synthase subunit PurQ (Q7U831; by sequence model); hisH2, Imidazole glycerol phosphate synthase subunit HisH 2 (Q7U899); hisH1, Imidazole glycerol phosphate synthase subunit HisH 1 (Q7U924)
- Parvibaculum lavamentivorans (strain DS-1 / DSM 13023 / NCIMB 13966): gatA, Aspartyl/glutamyl-tRNA(Asn/Gln) amidotransferase subunit A (A7HX17; by sequence model); pyrG, CTP synthase (A7HXX9; by sequence model)
- Pasteurella multocida (strain Pm70): hisH, Imidazole glycerol phosphate synthase subunit HisH (P57921); pyrG, CTP synthase (Q9CJW9; by sequence model); carA, Carbamoyl phosphate synthase small chain (Q9CKV3; by sequence model); pdxT, Pyridoxal 5'-phosphate synthase subunit PdxT (Q9CLJ5; by sequence model)
- Pectobacterium atrosepticum (strain SCRI 1043 / ATCC BAA-672) (Erwinia carotovora subsp. atroseptica): carA, Carbamoyl phosphate synthase small chain (Q6D0C8; by sequence model); pyrG, CTP synthase (Q6D181; by sequence model); hisH, Imidazole glycerol phosphate synthase subunit HisH (Q6D408; by sequence model)
- Pectobacterium carotovorum subsp. carotovorum (strain PC1): pyrG, CTP synthase (C6DDJ6; by sequence model)
- Pediculus humanus subsp. corporis (Body louse): GatA, Glutamyl-tRNA(Gln) amidotransferase subunit A, mitochondrial (E0VSP9; by sequence model)
- Pediococcus pentosaceus (strain ATCC 25745 / CCUG 21536 / LMG 10740 / 183-1w): gatA, Aspartyl/glutamyl-tRNA(Asn/Gln) amidotransferase subunit A (Q03EG5; by sequence model)
- Pelagibacter ubique (strain HTCC1062): purQ, Phosphoribosylformylglycinamidine synthase subunit PurQ (Q4FLJ5; by sequence model); gatA, Aspartyl/glutamyl-tRNA(Asn/Gln) amidotransferase subunit A (Q4FLQ7; by sequence model); pyrG, CTP synthase (Q4FM39; by sequence model); hisH, Imidazole glycerol phosphate synthase subunit HisH (Q4FNT5; by sequence model)
- Pelobacter propionicus (strain DSM 2379 / NBRC 103807 / OttBd1): pyrG, CTP synthase (A1APF9; by sequence model); gatA, Aspartyl/glutamyl-tRNA(Asn/Gln) amidotransferase subunit A (A1ATL3; by sequence model)
- Pelodictyon phaeoclathratiforme (strain DSM 5477 / BU-1): pyrG, CTP synthase (B4SAT4; by sequence model); gatA, Aspartyl/glutamyl-tRNA(Asn/Gln) amidotransferase subunit A (B4SCS6; by sequence model)
- Pelotomaculum thermopropionicum (strain DSM 13744 / JCM 10971 / SI): pyrG, CTP synthase (A5CYA0; by sequence model); pdxT, Pyridoxal 5'-phosphate synthase subunit PdxT (A5D6D2; by sequence model)
- Persephonella marina (strain DSM 14350 / EX-H1): gatA, Aspartyl/glutamyl-tRNA(Asn/Gln) amidotransferase subunit A (C0QRF9; by sequence model)
- Phenylobacterium zucineum (strain HLK1): gatA, Aspartyl/glutamyl-tRNA(Asn/Gln) amidotransferase subunit A (B4R968; by sequence model); pyrG, CTP synthase (B4RBW5; by sequence model)
- Photobacterium profundum (strain SS9): hisH, Imidazole glycerol phosphate synthase subunit HisH (P62448; by sequence model); glsA, Glutaminase (Q6LML1; by sequence model); pyrG, CTP synthase (Q6LMT0; by sequence model); carA, Carbamoyl phosphate synthase small chain (Q6LUK6; by sequence model)
- Photorhabdus laumondii subsp. laumondii (strain DSM 15139 / CIP 105565 / TT01) (Photorhabdus luminescens subsp. laumondii): hisH, Imidazole glycerol phosphate synthase subunit HisH (Q7N6I3; by sequence model); glsA, Glutaminase (Q7N7H7; by sequence model); pyrG, CTP synthase (Q7N836; by sequence model); carA, Carbamoyl phosphate synthase small chain (Q7N8W2; by sequence model)
- Phytoplasma australiense: pyrG, CTP synthase (B1VAI9; by sequence model)
- Picosynechococcus sp. (strain ATCC 27264 / PCC 7002 / PR-6) (Agmenellum quadruplicatum): gatA, Aspartyl/glutamyl-tRNA(Asn/Gln) amidotransferase subunit A (B1XJG8; by sequence model); pyrG, CTP synthase (B1XMC5; by sequence model)
- Picrophilus torridus (strain ATCC 700027 / DSM 9790 / JCM 10055 / NBRC 100828 / KAW 2/3): hisH, Imidazole glycerol phosphate synthase subunit HisH (Q6KZD3; by sequence model); purQ, Phosphoribosylformylglycinamidine synthase subunit PurQ (Q6L0V9; by sequence model); pyrG, CTP synthase (Q6L1K7; by sequence model); pdxT, Pyridoxal 5'-phosphate synthase subunit PdxT (Q6L1R3; by sequence model)
- Podospora anserina (strain S / ATCC MYA-4624 / DSM 980 / FGSC 10383) (Pleurage anserina): Pa_1_17240, Glutamyl-tRNA(Gln) amidotransferase subunit A, mitochondrial (B2ATX1; by sequence model)
- Polaromonas naphthalenivorans (strain CJ2): pyrG, CTP synthase (A1VLH3; by sequence model)
- Polaromonas sp. (strain JS666 / ATCC BAA-500): pyrG, CTP synthase (Q128E7; by sequence model)
- Polynucleobacter asymbioticus (strain DSM 18221 / CIP 109841 / QLW-P1DMWA-1) (Polynucleobacter necessarius subsp. asymbioticus): pyrG, CTP synthase (A4SXE7; by sequence model); carA, Carbamoyl phosphate synthase small chain (A4SXM1; by sequence model)
- Polynucleobacter necessarius subsp. necessarius (strain STIR1): carA, Carbamoyl phosphate synthase small chain (B1XUM3; by sequence model); pyrG, CTP synthase (B1XUS0; by sequence model)
- Pongo abelii (Sumatran orangutan) (Pongo pygmaeus abelii): ASNS, Asparagine synthetase [glutamine-hydrolyzing] (Q5R6W9; physiological direction left-to-right; by similarity)
- Porphyra purpurea (Red seaweed) (Ulva purpurea): carA, Carbamoyl phosphate synthase small chain (P51201; by sequence model)
- Porphyromonas gingivalis (strain ATCC 33277 / DSM 20709 / CIP 103683 / JCM 12257 / NCTC 11834 / 2561): pyrG, CTP synthase (B2RKS1; by sequence model)
- Porphyromonas gingivalis (strain ATCC BAA-308 / W83): pyrG, CTP synthase (Q7MWR7; by sequence model)
- Prochlorococcus marinus (strain AS9601): gatA, Aspartyl/glutamyl-tRNA(Asn/Gln) amidotransferase subunit A (A2BQY7; by sequence model); pyrG, CTP synthase (A2BTS1; by sequence model)
- Prochlorococcus marinus (strain MIT 9211): gatA, Aspartyl/glutamyl-tRNA(Asn/Gln) amidotransferase subunit A (A9B9W7; by sequence model); hisH, Imidazole glycerol phosphate synthase subunit HisH (A9BB49; by sequence model); pyrG, CTP synthase (A9BDD9; by sequence model)
- Prochlorococcus marinus (strain MIT 9215): gatA, Aspartyl/glutamyl-tRNA(Asn/Gln) amidotransferase subunit A (A8G4M8; by sequence model); pyrG, CTP synthase (A8G7J4; by sequence model)
- Prochlorococcus marinus (strain MIT 9301): gatA, Aspartyl/glutamyl-tRNA(Asn/Gln) amidotransferase subunit A (A3PCR0; by sequence model); pyrG, CTP synthase (A3PFH8; by sequence model)
- Prochlorococcus marinus (strain MIT 9303): gatA, Aspartyl/glutamyl-tRNA(Asn/Gln) amidotransferase subunit A (A2CA16; by sequence model); pyrG, CTP synthase (A2CDX8; by sequence model)
- Prochlorococcus marinus (strain MIT 9312): pyrG, CTP synthase (Q317V2; by sequence model); hisH, Imidazole glycerol phosphate synthase subunit HisH (Q31AG5; by sequence model); gatA, Aspartyl/glutamyl-tRNA(Asn/Gln) amidotransferase subunit A (Q31B32; by sequence model); purQ, Phosphoribosylformylglycinamidine synthase subunit PurQ (Q31B97; by sequence model)
- Prochlorococcus marinus (strain MIT 9313): pyrG, CTP synthase (Q7V3W8; by sequence model); hisH2, Imidazole glycerol phosphate synthase subunit HisH 2 (Q7V6M5); gatA, Aspartyl/glutamyl-tRNA(Asn/Gln) amidotransferase subunit A (Q7V7T6; by sequence model); purQ, Phosphoribosylformylglycinamidine synthase subunit PurQ (Q7V834; by sequence model); hisH1, Imidazole glycerol phosphate synthase subunit HisH 1 (Q7V959)
- Prochlorococcus marinus (strain MIT 9515): gatA, Aspartyl/glutamyl-tRNA(Asn/Gln) amidotransferase subunit A (A2BWS5; by sequence model); pyrG, CTP synthase (A2BZ76; by sequence model)
- Prochlorococcus marinus (strain NATL1A): gatA, Aspartyl/glutamyl-tRNA(Asn/Gln) amidotransferase subunit A (A2C1Y1; by sequence model); pyrG, CTP synthase (A2C5F9; by sequence model)
- Prochlorococcus marinus (strain NATL2A): pyrG, CTP synthase (Q46I97; by sequence model); hisH, Imidazole glycerol phosphate synthase subunit HisH (Q46JZ5; by sequence model); gatA, Aspartyl/glutamyl-tRNA(Asn/Gln) amidotransferase subunit A (Q46L72; by sequence model); purQ, Phosphoribosylformylglycinamidine synthase subunit PurQ (Q46LE9; by sequence model)
- Prochlorococcus marinus (strain SARG / CCMP1375 / SS120): pyrG, CTP synthase (Q7V9I0; by sequence model); hisH, Imidazole glycerol phosphate synthase subunit HisH (Q7VBF5; by sequence model); purQ, Phosphoribosylformylglycinamidine synthase subunit PurQ (Q7VC88; by sequence model); gatA, Aspartyl/glutamyl-tRNA(Asn/Gln) amidotransferase subunit A (Q7VCJ0; by sequence model)
- Prochlorococcus marinus subsp. pastoris (strain CCMP1986 / NIES-2087 / MED4): pyrG, CTP synthase (Q7UZH7; by sequence model); hisH, Imidazole glycerol phosphate synthase subunit HisH (Q7V127; by sequence model); gatA, Aspartyl/glutamyl-tRNA(Asn/Gln) amidotransferase subunit A (Q7V1D0; by sequence model); purQ, Phosphoribosylformylglycinamidine synthase subunit PurQ (Q7V1S5; by sequence model)
- Prosthecochloris aestuarii (strain DSM 271 / SK 413): pyrG, CTP synthase (B4S3A5; by sequence model); gatA, Aspartyl/glutamyl-tRNA(Asn/Gln) amidotransferase subunit A (B4S4W1; by sequence model); carA, Carbamoyl phosphate synthase small chain (B4S5S1; by sequence model)
- Proteus mirabilis (strain HI4320): pyrG, CTP synthase (B4EUF6; by sequence model); glsA, Glutaminase (B4EUR1; by sequence model)
- Protochlamydia amoebophila (strain UWE25): pyrG, CTP synthase (Q6MD01; by sequence model); gatA, Aspartyl/glutamyl-tRNA(Asn/Gln) amidotransferase subunit A (Q6MDF5; by sequence model); pdxT, Pyridoxal 5'-phosphate synthase subunit PdxT (Q6MEN7; by sequence model)
- Pseudarthrobacter chlorophenolicus (strain ATCC 700700 / DSM 12829 / CIP 107037 / JCM 12360 / KCTC 9906 / NCIMB 13794 / A6) (Arthrobacter chlorophenolicus): pdxT, Pyridoxal 5'-phosphate synthase subunit PdxT (B8H9E0; by sequence model)
- Pseudoalteromonas atlantica (strain T6c / ATCC BAA-1087): pyrG, CTP synthase (Q15QR7; by sequence model); glsA, Glutaminase (Q15U72; by sequence model)
- Pseudoalteromonas translucida (strain TAC 125): pyrG, CTP synthase (Q3IDM3; by sequence model); glsA, Glutaminase (Q3IHY7; by sequence model)
- Pseudomonas aeruginosa (strain ATCC 15692 / DSM 22644 / CIP 104116 / JCM 14847 / LMG 12228 / 1C / PRS 101 / PAO1): carA, Carbamoyl phosphate synthase small chain (P38098; by sequence model); hisH2, Imidazole glycerol phosphate synthase subunit HisH 2 (P72138); hisH1, Imidazole glycerol phosphate synthase subunit HisH 1 (Q9HU42); gatA, Aspartyl/glutamyl-tRNA(Asn/Gln) amidotransferase subunit A (Q9HVT8; by sequence model); pyrG, CTP synthase (Q9HXZ4; by sequence model); glsA, Glutaminase (Q9I387; by sequence model); ansB, Glutaminase-asparaginase (Q9I407)
- Pseudomonas aeruginosa (strain LESB58): glsA, Glutaminase (B7UV83; by sequence model); gatA, Aspartyl/glutamyl-tRNA(Asn/Gln) amidotransferase subunit A (B7V023; by sequence model); pyrG, CTP synthase (B7V7V1; by sequence model)
- Pseudomonas aeruginosa (strain UCBPP-PA14): gatA, Aspartyl/glutamyl-tRNA(Asn/Gln) amidotransferase subunit A (Q02GV8; by sequence model); glsA, Glutaminase (Q02KC3; by sequence model); pyrG, CTP synthase (Q02RA9; by sequence model)
- Pseudomonas entomophila (strain DSM 28517 / CCUG 61470 / CECT 7985 / L48): pyrG, CTP synthase (Q1I644; by sequence model); glsA, Glutaminase (Q1I8G2; by sequence model); gatA, Aspartyl/glutamyl-tRNA(Asn/Gln) amidotransferase subunit A (Q1IED3; by sequence model)
- Pseudomonas fluorescens (strain ATCC BAA-477 / NRRL B-23932 / Pf-5): glsA, Glutaminase (Q4KBW8; by sequence model); pyrG, CTP synthase (Q4KHF8; by sequence model); gatA, Aspartyl/glutamyl-tRNA(Asn/Gln) amidotransferase subunit A (Q4KIA8; by sequence model); hisH, Imidazole glycerol phosphate synthase subunit HisH (Q4KJS7; by sequence model)
- Pseudomonas fluorescens (strain Pf0-1): glsA, Glutaminase (Q3KAU3; by sequence model); pyrG, CTP synthase (Q3KH94; by sequence model); gatA, Aspartyl/glutamyl-tRNA(Asn/Gln) amidotransferase subunit A (Q3KI27; by sequence model); hisH, Imidazole glycerol phosphate synthase subunit HisH (Q3KJI8; by sequence model)
- Pseudomonas fluorescens (strain SBW25): glsA, Glutaminase (C3JXF9; by sequence model); pyrG, CTP synthase (C3K6H4; by sequence model); gatA, Aspartyl/glutamyl-tRNA(Asn/Gln) amidotransferase subunit A (C3K6Y4; by sequence model)
- Pseudomonas paraeruginosa (strain DSM 24068 / PA7) (Pseudomonas aeruginosa (strain PA7)): pyrG, CTP synthase (A6V1F1; by sequence model); glsA, Glutaminase (A6V7F4; by sequence model); gatA, Aspartyl/glutamyl-tRNA(Asn/Gln) amidotransferase subunit A (A6VBJ8; by sequence model)
- Pseudomonas putida (strain ATCC 47054 / DSM 6125 / CFBP 8728 / NCIMB 11950 / KT2440): carA, Carbamoyl phosphate synthase small chain (Q88DU5; by sequence model); ansB, Glutaminase-asparaginase (Q88K39); pyrG, CTP synthase (Q88MG1; by sequence model); gatA, Aspartyl/glutamyl-tRNA(Asn/Gln) amidotransferase subunit A (Q88PB9; by sequence model); hisH, Imidazole glycerol phosphate synthase subunit HisH (Q88R44; by sequence model)
- Pseudomonas putida (strain ATCC 700007 / DSM 6899 / JCM 31910 / BCRC 17059 / LMG 24140 / F1): gatA, Aspartyl/glutamyl-tRNA(Asn/Gln) amidotransferase subunit A (A5VZ22; by sequence model); glsA, Glutaminase (A5W5B3; by sequence model); pyrG, CTP synthase (A5W831; by sequence model)
- Pseudomonas putida (strain GB-1): gatA, Aspartyl/glutamyl-tRNA(Asn/Gln) amidotransferase subunit A (B0KQG0; by sequence model); pyrG, CTP synthase (B0KSB7; by sequence model)
- Pseudomonas putida (strain W619): pyrG, CTP synthase (B1JBP2; by sequence model); gatA, Aspartyl/glutamyl-tRNA(Asn/Gln) amidotransferase subunit A (B1JDP1; by sequence model)
- Pseudomonas savastanoi pv. phaseolicola (strain 1448A / Race 6) (Pseudomonas syringae pv. phaseolicola (strain 1448A / Race 6)): hisH, Imidazole glycerol phosphate synthase subunit HisH (Q48C78; by sequence model); gatA, Aspartyl/glutamyl-tRNA(Asn/Gln) amidotransferase subunit A (Q48E92; by sequence model); pyrG, CTP synthase (Q48F77; by sequence model); glsA, Glutaminase (Q48HR7; by sequence model)
- Pseudomonas sp. (strain ATCC 29598 / 7A): ansB, Glutaminase-asparaginase (P10182)
- Pseudomonas syringae pv. syringae (strain B728a): hisH, Imidazole glycerol phosphate synthase subunit HisH (Q4ZLP9; by sequence model); gatA, Aspartyl/glutamyl-tRNA(Asn/Gln) amidotransferase subunit A (Q4ZNS7; by sequence model); glsA, Glutaminase (Q4ZU37; by sequence model); pyrG, CTP synthase (Q4ZWR0; by sequence model)
- Pseudomonas syringae pv. tomato (strain ATCC BAA-871 / DC3000): hisH, Imidazole glycerol phosphate synthase subunit HisH (Q87UG1; by sequence model); carA, Carbamoyl phosphate synthase small chain (Q87WP3; by sequence model); gatA, Aspartyl/glutamyl-tRNA(Asn/Gln) amidotransferase subunit A (Q87WR9; by sequence model); glsA, Glutaminase (Q882Y4; by sequence model); pyrG, CTP synthase (Q886M5; by sequence model)
- Pseudothermotoga lettingae (strain ATCC BAA-301 / DSM 14385 / NBRC 107922 / TMO) (Thermotoga lettingae): gatA, Aspartyl/glutamyl-tRNA(Asn/Gln) amidotransferase subunit A (A8F5H6; by sequence model); pdxT, Pyridoxal 5'-phosphate synthase subunit PdxT (A8F840; by sequence model); purQ, Phosphoribosylformylglycinamidine synthase subunit PurQ (A8F8I4; by sequence model)
- Psychrobacter arcticus (strain DSM 17307 / VKM B-2377 / 273-4): hisH, Imidazole glycerol phosphate synthase subunit HisH (Q4FPU1; by sequence model); pyrG, CTP synthase (Q4FR69; by sequence model); gatA, Aspartyl/glutamyl-tRNA(Asn/Gln) amidotransferase subunit A (Q4FUG4; by sequence model)
- Psychrobacter cryohalolentis (strain ATCC BAA-1226 / DSM 17306 / VKM B-2378 / K5): pyrG, CTP synthase (Q1Q9K1; by sequence model); glsA, Glutaminase (Q1QB42; by sequence model); gatA, Aspartyl/glutamyl-tRNA(Asn/Gln) amidotransferase subunit A (Q1QDJ4; by sequence model)
- Psychrobacter sp. (strain PRwf-1): gatA, Aspartyl/glutamyl-tRNA(Asn/Gln) amidotransferase subunit A (A5WCI2; by sequence model); pyrG, CTP synthase (A5WG19; by sequence model)
- Psychromonas ingrahamii (strain DSM 17664 / CCUG 51855 / 37): pyrG, CTP synthase (A1SSQ6; by sequence model)
- Pyricularia oryzae (strain 70-15 / ATCC MYA-4617 / FGSC 8958) (Rice blast fungus) (Magnaporthe oryzae): MGG_13483, Glutamyl-tRNA(Gln) amidotransferase subunit A, mitochondrial (A4QR60; by sequence model)
- Pyrobaculum aerophilum (strain ATCC 51768 / DSM 7523 / JCM 9630 / CIP 104966 / NBRC 100827 / IM2): pyrG, CTP synthase (Q8ZSY7; by sequence model); pdxT, Pyridoxal 5'-phosphate synthase subunit PdxT (Q8ZUE9; by sequence model); hisH, Imidazole glycerol phosphate synthase subunit HisH (Q8ZY40; by sequence model); carA, Carbamoyl phosphate synthase small chain (Q8ZY49; by sequence model); purQ, Phosphoribosylformylglycinamidine synthase subunit PurQ (Q8ZZJ9; by sequence model)
